chlorophyll a degradation II

6 reactions in ModelSEED biochemistry, ordered through shared intermediates.

1. chlorophyll-a magnesium-lyase (pheophytin-a-forming) (rxn14340): H+ + Chlorophyll a <=> Mg + Pheophytins
2. RXN-8357.c (rxn24852): H2O + Pheophytins <=> H+ + Phytol + Pheophorbide a. EC 3.1.1.14; dG'0 3.5 +/- 2.1 kcal/mol (dGPredictor)
3. unnamed reaction (rxn43954): O2 + 3 H+ + Pheophorbide a + 2 Reduced-ferredoxins <=> H2O + 2 Oxidized-ferredoxins + epoxypheophorbide a
4. unnamed reaction (rxn41199): H2O + epoxypheophorbide a <=> Red chlorophyll catabolite
5. primary fluorescent chlorophyll catabolite:NADP+ oxidoreductase (rxn15900): NADPH + Red chlorophyll catabolite => NADP + Primary fluorescent chlorophyll catabolite. EC 1.3.1.80
6. unnamed reaction (rxn41327): Primary fluorescent chlorophyll catabolite + 2 Oxidized-ferredoxins <=> H+ + Red chlorophyll catabolite + 2 Reduced-ferredoxins. EC 1.3.7.12

Classes: Chlorophyll a Degradation; Tetrapyrrole Degradation; Cofactor, Prosthetic Group, Electron Carrier Degradation; Degradation/Utilization/Assimilation